EC 1.4.3.2: L-amino-acid oxidase (BRENDA) (part 6 of 9)

Qi, L.; Yang, G.; Zhang, H.; Qiao, J. A chiral ligand exchange CE essay with zinc(II)-L-valine complex for determining enzyme kinetic constant of L-amino acid oxidase (2010), Talanta, 81, 1554-1559.
Organisms: Crotalus atrox
Natural substrates and products: L-isoleucine + H2O + O2 -> 3-methyl-2-oxopentanoate + NH3 + H2O2; L-methionine + H2O + O2 -> 4-methylsulfanyl-2-oxobutanoate + NH3 + H2O2; L-tryptophan + H2O + O2 -> 3-(1H-indol-3-yl)-2-oxopropanoic acid + NH3 + H2O2; L-valine + H2O + O2 -> 2-oxoisovalerate + NH3 + H2O2; substrate specificity, overview. L-Thr is a poor substrate
Cofactors: FAD
Metals and ions: Zn2+ (required)
KM: a chiral ligand exchange CE essay with zinc(II)-L-valine complex for determining enzyme kinetic constant of LAAO, method, overview
Localisation: extracellular
Source tissue: venom
pH optimum: 8.1 (assay at)
Temperature optimum: 20 °C
Temperature range: 37 °C (almost inactive at 0°C and 37°C)
Names used: LAAO

Costa Torres, A.F.; Dantas, R.T.; Toyama, M.H.; Diz Filho, E.; Zara, F.J.; Rodrigues de Queiroz, M.G.; Pinto Nogueira, N.A.; Rosa de Oliveira, M.; de Oliveira Toyama, D.; Monteiro, H.S.; Martins, A.M. Antibacterial and antiparasitic effects of Bothrops marajoensis venom and its fractions: phospholipase A2 and L-amino acid oxidase (2010), Toxicon, 55, 795-804.
Organisms: Bothrops marajoensis
Natural substrates and products: L-leucine + H2O + O2 -> 2-oxo-4-methylvaleric acid + NH3 + H2O2; the L-amino acid oxidase from Bothrops marajoensis is able to inhibit the growth of several microorganisms, including Staphylococcus aureus, Candida albicans, Pseudomonas aeruginosa,and Leishmania sp.. The enzyme inhibits the growth of promastigote forms of Leishmania amazonensis and Leishmania chagasi with IC50 values of 2.55 mg/mL and 2.86 mg/mL, respectively
Substrates and products: LAAO catalyzes the stereospecific oxidative deamination of an L-amino acid substrate, releasing the corresponding 2-oxo acid and resulting in the production of hydrogen peroxide and ammonia
Cofactors: FAD
Localisation: extracellular
Source tissue: venom
Subunits: x * 72000, SDS-PAGE
Molecular weight: 72000 Da (x * 72000, SDS-PAGE)
Purification: native enzyme to high molecular homogeneity by ion exchange chromatography and reverse phase chromatography, followed by anion exchange chromatgography, ultrafiltration, and gel filtration
Names used: L-amino acid: O2 oxidoreductase; LAAO

Deolindo, P.; Teixeira-Ferreira, A.S.; DaMatta, R.A.; Alves, E.W. L-amino acid oxidase activity present in fractions of Bothrops jararaca venom is responsible for the induction of programmed cell death in Trypanosoma cruzi (2010), Toxicon, 56, 944-955.
Organisms: Bothrops jararaca
Natural substrates and products: L-leucine + H2O + O2 -> 2-oxo-4-methylvaleric acid + NH3 + H2O2; Bothrops jararaca venom induces programmed cell death in epimastigotes of Trypanosoma cruzi due to its L-AAO activity, L-AAO activity induces parasites cytoplasmic retraction, mitochondrial swelling and DNA fragmentation, overview. L-AAO produces H2O2, which is highly toxic
Cofactors: FAD
Localisation: extracellular
Source tissue: venom
pH optimum: 8.5 (assay at)
Temperature optimum: 25 °C (assay at)
Purification: native extracellular enzyme from venom by gel filtration and anion exchange chromatography
Names used: L-AAO

Ullah, A.; Souza, T.A.; Abrego, J.R.; Betzel, C.; Murakami, M.T.; Arni, R.K. Structural insights into selectivity and cofactor binding in snake venom L-amino acid oxidases (2012), Biochem. Biophys. Res. Commun., 421, 124-128.
Organisms: Bothrops jararacussu
Natural substrates and products: L-amino acid + H2O + O2 -> a 2-oxo carboxylate + NH3 + H2O2
Substrates and products: L-arginine + H2O + O2 -> 5-carbamidamido-2-oxopentanoate + NH3 + H2O2 (about 20% activity compared to L-methionine); L-cysteine + H2O + O2 -> 2-oxo-3-thiopropanoate + NH3 + H2O2 (about 55% activity compared to L-methionine); L-cystine + H2O + O2 -> ?; L-glutamine + H2O + O2 -> 5-amino-2,5-dioxopentanoate + NH3 + H2O2 (about 11% activity compared to L-methionine); L-histidine + H2O + O2 -> 3-(1H-imidazol-4-yl)-2-oxopropanoate + NH3 + H2O2 (about 19% activity compared to L-methionine); L-isoleucine + H2O + O2 -> 3-methyl-2-oxopentanoate + NH3 + H2O2 (about 68% activity compared to L-methionine); L-leucine + H2O + O2 -> 4-methyl-2-oxopentanoate + NH3 + H2O2 (about 97% activity compared to L-methionine); L-lysine + H2O + O2 -> 6-amino-2-oxohexanoate + NH3 + H2O2 (about 19% activity compared to L-methionine); L-methionine + H2O + O2 -> 4-methylthio-2-oxobutanoate + NH3 + H2O2 (100% activity); L-phenylalanine + H2O + O2 -> 2-oxo-3-phenylpropanoate + NH3 + H2O2 (about 74% activity compared to L-methionine); L-serine + H2O + O2 -> 3-hydroxy-2-oxopropanoate + NH3 + H2O2 (about 12% activity compared to L-methionine); L-threonine + H2O + O2 -> 3-hydroxy-2-oxobutanoate + NH3 + H2O2 (about 11% activity compared to L-methionine); L-tryptophan + H2O + O2 -> 3-(1H-indol-3-yl)-2-oxopropanoate + NH3 + H2O2 (about 63% activity compared to L-methionine); L-tyrosine + H2O + O2 -> 3-(4-hydroxyphenyl)-2-oxopropanoate + NH3 + H2O2 (about 68% activity compared to L-methionine); L-valine + H2O + O2 -> 3-methyl-2-oxobutanoate + NH3 + H2O2 (about 22% activity compared to L-methionine)
Cofactors: FAD
Metals and ions: Zn2+ (the zinc ion plays a role in tetramer stabilization, but not in enzyme activity)
Source tissue: venom
Subunits: tetramer
Crystal structure: hanging drop vapor diffusion method, using 0.1 M sodium acetate trihydrate pH 4.6 and 25% (w/v) polyethylene glycol 1000
Purification: Mono Q column chromatography and Sephacryl S-100 gel filtration
Names used: L-amino acid oxidase; LAAO

Lukasheva, E.; Efremova, A.; Treshalina, E.; Arinbasarova, A.; Medentzev, A.; Berezov, T. L-Amino acid oxidases: Properties and molecular mechanisms of action (2012), Biomed. Khim., 58, 372-384.
Organisms: Aplysia californica, Bothrops alternatus, Bothrops jararaca, Bothrops moojeni, Bothrops pirajai, Crotalus durissus cascavella, Lissachatina fulica, Macrovipera lebetina, Mus musculus, Platichthys stellatus, Protobothrops jerdonii, Sebastes schlegelii, Trichoderma harzianum, Trimeresurus stejnegeri
Natural substrates and products: L-amino acid + H2O + O2 -> 2-oxocarboxylate + NH3 + H2O2 [Mus musculus, Aplysia californica, Trichoderma harzianum, Bothrops moojeni, Bothrops jararaca, Macrovipera lebetina, Lissachatina fulica, Crotalus durissus cascavella, Bothrops alternatus, Trimeresurus stejnegeri, Protobothrops jerdonii, Bothrops pirajai, Sebastes schlegelii, Platichthys stellatus]; L-leucine + H2O + O2 -> 4-methyl-2-oxopentanoic acid + NH3 + H2O2 [Mus musculus, Aplysia californica, Trichoderma harzianum, Bothrops moojeni, Bothrops jararaca, Macrovipera lebetina, Lissachatina fulica, Crotalus durissus cascavella, Bothrops alternatus, Trimeresurus stejnegeri, Protobothrops jerdonii, Bothrops pirajai, Sebastes schlegelii, Platichthys stellatus]
Cofactors: FAD [Mus musculus, Aplysia californica, Trichoderma harzianum, Bothrops moojeni, Bothrops jararaca, Macrovipera lebetina, Lissachatina fulica, Crotalus durissus cascavella, Bothrops alternatus, Trimeresurus stejnegeri, Protobothrops jerdonii, Bothrops pirajai, Sebastes schlegelii, Platichthys stellatus]
Function: physiological function (the enzyme exhibits antibacterial, antiviral, and antiprotozoal effects) [Mus musculus, Aplysia californica, Trichoderma harzianum, Bothrops moojeni, Bothrops jararaca, Macrovipera lebetina, Lissachatina fulica, Crotalus durissus cascavella, Bothrops alternatus, Trimeresurus stejnegeri, Protobothrops jerdonii, Bothrops pirajai, Sebastes schlegelii, Platichthys stellatus]
Source tissue: brain [Mus musculus]; milk [Mus musculus]; mucosa [Lissachatina fulica, Platichthys stellatus]; venom [Aplysia californica, Trichoderma harzianum, Bothrops moojeni, Bothrops jararaca, Macrovipera lebetina, Crotalus durissus cascavella, Bothrops alternatus, Trimeresurus stejnegeri, Protobothrops jerdonii, Bothrops pirajai, Sebastes schlegelii]
Names used: L-amino acid oxidase [Mus musculus, Aplysia californica, Trichoderma harzianum, Bothrops moojeni, Bothrops jararaca, Macrovipera lebetina, Lissachatina fulica, Crotalus durissus cascavella, Bothrops alternatus, Trimeresurus stejnegeri, Protobothrops jerdonii, Bothrops pirajai, Sebastes schlegelii, Platichthys stellatus]; LAAO [Mus musculus, Aplysia californica, Trichoderma harzianum, Bothrops moojeni, Bothrops jararaca, Macrovipera lebetina, Lissachatina fulica, Crotalus durissus cascavella, Bothrops alternatus, Trimeresurus stejnegeri, Protobothrops jerdonii, Bothrops pirajai, Sebastes schlegelii, Platichthys stellatus]

Chen, H.S.; Wang, Y.M.; Huang, W.T.; Huang, K.F.; Tsai, I.H. Cloning, characterization and mutagenesis of Russells viper venom L-amino acid oxidase: Insights into its catalytic mechanism (2012), Biochimie, 94, 335-344.
Organisms: Daboia russelii
Natural substrates and products: L-amino acid + H2O + O2 -> a 2-oxo carboxylate + NH3 + H2O2
Substrates and products: L-Ala + H2O + O2 -> 2-oxopropanoate + NH3 + H2O2 (the substrate is not effectively oxidized); L-Arg + H2O + O2 -> 5-carbamidamido-2-oxopentanoate + NH3 + H2O2 (the substrate is not effectively oxidized); L-Ile + H2O + O2 -> 3-methyl-2-oxopentanoate + NH3 + H2O2; L-Leu + H2O + O2 -> 4-methyl-2-oxopentanoate + NH3 + H2O2 (best substrate); L-Lys + H2O + O2 -> 6-amino-2-oxohexanoate + NH3 + H2O2 (the substrate is not effectively oxidized); L-Met + H2O + O2 -> 4-methylthio-2-oxobutanoate + NH3 + H2O2; L-Phe + H2O + O2 -> 2-oxo-3-phenylpropanoate + NH3 + H2O2; L-Trp + H2O + O2 -> 3-(1H-indol-3-yl)-2-oxopropanoate + NH3 + H2O2; L-Tyr + H2O + O2 -> 3-(4-hydroxyphenyl)-2-oxopropanoate + NH3 + H2O2; L-Val + H2O + O2 -> 3-methyl-2-oxobutanoate + NH3 + H2O2 (the substrate is not effectively oxidized)
Cofactors: FAD
KM: 0.081 mM for L-Tyr (pH 7.5, 0.9% NaCl, at 25°C); 0.142 mM for L-Phe (pH 7.5, 0.9% NaCl, at 25°C); 0.318 mM for L-Trp (pH 7.5, 0.9% NaCl, at 25°C); 0.373 mM for L-Met (pH 7.5, 0.9% NaCl, at 25°C); 0.49 mM for L-Leu (pH 7.5, 0.9% NaCl, at 25°C); 1.4 mM for L-Ile (pH 7.5, 0.9% NaCl, at 25°C); 12.2 mM for L-Arg (pH 7.5, 0.9% NaCl, at 25°C); 13.92 mM for L-Val (pH 7.5, 0.9% NaCl, at 25°C); 64 mM for L-Lys (pH 7.5, 0.9% NaCl, at 25°C); 116.5 mM for L-Ala (pH 7.5, 0.9% NaCl, at 25°C)
kcat/KM: 0.02 mM-1 s-1 for L-Ala (pH 7.5, 0.9% NaCl, at 25°C); 0.03 mM-1 s-1 for L-Lys (pH 7.5, 0.9% NaCl, at 25°C); 0.11 mM-1 s-1 for L-Val (pH 7.5, 0.9% NaCl, at 25°C); 0.94 mM-1 s-1 for L-Arg (pH 7.5, 0.9% NaCl, at 25°C); 3.72 mM-1 s-1 for L-Ile (pH 7.5, 0.9% NaCl, at 25°C); 18.02 mM-1 s-1 for L-Trp (pH 7.5, 0.9% NaCl, at 25°C); 21.53 mM-1 s-1 for L-Leu (pH 7.5, 0.9% NaCl, at 25°C); 21.93 mM-1 s-1 for L-Met (pH 7.5, 0.9% NaCl, at 25°C); 40.56 mM-1 s-1 for L-Tyr (pH 7.5, 0.9% NaCl, at 25°C); 41.3 mM-1 s-1 for L-Phe (pH 7.5, 0.9% NaCl, at 25°C)
Source tissue: venom
Post-translational modification: glycoprotein (the enzyme has three potential glycosylation sites at Asn 172, 194, and 361)
Subunits: x * 54864, calculated from amino acid sequence; x * 62025, MALDI-TOF mass spectrometry; x * 63600, SDS-PAGE
Molecular weight: 54864 Da (x * 54864, calculated from amino acid sequence); 62025 Da (x * 62025, MALDI-TOF mass spectrometry); 63600 Da (x * 63600, SDS-PAGE)
pI: 8.6 (calculated from amino acid sequence)
Cloning: expressed in Escherichia coli JM109 cells and in Pichia pastoris strain KM71H
Purification: ammonium sulfate precipitation, Mono Q column chromatography, and heparin-Sepharose column chromatography
Names used: L-amino acid oxidase; LAAO

Kitani, Y.; Toyooka, K.; Endo, M.; Ishizaki, S.; Nagashima, Y. Intra-tissue localization of an antibacterial L-amino acid oxidase in the rockfish Sebastes schlegeli (2013), Dev. Comp. Immunol., 39, 456-459.
Organisms: Sebastes schlegelii
Substrates and products: L-lysine + H2O + O2 -> 6-amino-2-oxohexanoic acid + NH3 + H2O2
Cofactors: FAD
Function: physiological function (the enzyme acts against waterborne Gram-negative bacteria and functions locally as a humoral defense factor in Sebastes schlegeli skin and gills preventing pathogenic bacterial invasion)
Source tissue: epithelium; gill; mucosa; mucous cell; skin
Names used: L-amino acid oxidase; LAO; SSAP

Yang, C.A.; Cheng, C.H.; Liu, S.Y.; Lo, C.T.; Lee, J.W.; Peng, K.C. Identification of antibacterial mechanism of L-amino acid oxidase derived from Trichoderma harzianum ETS 323 (2011), FEBS J., 278, 3381-3394.
Organisms: Trichoderma harzianum, Trichoderma harzianum ETS 323
Substrates and products: L-phenylalanine + H2O + O2 -> phenylpyruvate + NH3 + H2O2 [Trichoderma harzianum, Trichoderma harzianum ETS 323]
Cofactors: FAD [Trichoderma harzianum]
KM: 11.73 mM for L-phenylalanine (at pH 7.0 and 40°C) [Trichoderma harzianum]; 12.01 mM for L-phenylalanine (at pH 7.0 and 30°C) [Trichoderma harzianum]; 12.81 mM for L-phenylalanine (at pH 7.0 and 20°C) [Trichoderma harzianum]; 13.52 mM for L-phenylalanine (at pH 7.0 and 50°C) [Trichoderma harzianum]
kcat: 0.008 s-1 for L-phenylalanine (at pH 7.0 and 20°C) [Trichoderma harzianum]; 0.013 s-1 for L-phenylalanine (at pH 7.0 and 30°C) [Trichoderma harzianum]; 0.02 s-1 for L-phenylalanine (at pH 7.0 and 50°C) [Trichoderma harzianum]; 0.025 s-1 for L-phenylalanine (at pH 7.0 and 40°C) [Trichoderma harzianum]
Function: physiological function (the enzyme interacts with bacteria to cause membrane permeabilization. Reactive oxidative species accumulation triggers forms of cell damage, including lipid peroxidation and DNA strand breakage that results in bacterial growth inhibition) [Trichoderma harzianum]
pH optimum: 7 [Trichoderma harzianum]
pH range: 6-7.5 [Trichoderma harzianum]
Temperature optimum: 40 °C (at pH 7.0) [Trichoderma harzianum]
Temperature range: 35-45 °C (decrease of activity to 35-50% and 90-78% of maximal activity at 20-30°C and 45-50°C, respectively) [Trichoderma harzianum]
pH stability: 4-9 (the enzyme is stable at pH 6.0-8.0 (90% activity) and less stable at both pH 4.0-5.5 (less than 40% of maximal activity) and pH 9.0 (77% of maximal activity)) [Trichoderma harzianum]
Thermal stability: 40 °C (the enzyme rapidly becomes thermally denatured at temperatures above 40°C) [Trichoderma harzianum]
Application: medicine (the antibacterial activity of the enzyme is similar to that of kanamycin) [Trichoderma harzianum]
Names used: L-amino acid oxidase [Trichoderma harzianum]; LAAO [Trichoderma harzianum]

Mitra, J.; Bhattacharyya, D. Irreversible inactivation of snake venom L-amino acid oxidase by covalent modification during catalysis of l-propargylglycine (2013), FEBS open bio, 3, 135-143.
Organisms: Crotalus adamanteus, Crotalus atrox
Substrates and products: L-phenylalanine + H2O + O2 -> phenylpyruvate + NH3 + H2O2 [Crotalus adamanteus, Crotalus atrox]; L-propargylglycine + O2 -> 3-amino-5-methylene-5H-furan-2-one + H2O2 (the substrate L-propargylglycine competes with the substrate L-Phe during inactivation of the enzyme) [Crotalus adamanteus, Crotalus atrox]; glycine is not oxidized by the enzyme [Crotalus adamanteus, Crotalus atrox]
Cofactors: FAD [Crotalus adamanteus, Crotalus atrox]
Inhibitors (-): L-propargylglycine (irreversible inhibition in a dose- and time-dependent manner) [Crotalus adamanteus, Crotalus atrox]
Ki: 7.49 mM for L-propargylglycine (in 20 mM Na-phosphate, pH 7.5, at 28°C) [Crotalus adamanteus]; 9.69 mM for L-propargylglycine (in 20 mM Na-phosphate, pH 7.5, at 28°C) [Crotalus atrox]
KM: 0.03601 mM for L-phenylalanine (in 20 mM Na-phosphate, pH 7.5, at 28°C) [Crotalus atrox]; 0.03782 mM for L-phenylalanine (in 20 mM Na-phosphate, pH 7.5, at 28°C) [Crotalus adamanteus]; 7.95 mM for L-propargylglycine (in 20 mM Na-phosphate, pH 7.5, at 28°C) [Crotalus adamanteus]; 11.78 mM for L-propargylglycine (in 20 mM Na-phosphate, pH 7.5, at 28°C) [Crotalus atrox]
kcat: 6.27 s-1 for L-phenylalanine (in 20 mM Na-phosphate, pH 7.5, at 28°C) [Crotalus adamanteus]; 6.78 s-1 for L-phenylalanine (in 20 mM Na-phosphate, pH 7.5, at 28°C) [Crotalus atrox]; 7.75 s-1 for L-propargylglycine (in 20 mM Na-phosphate, pH 7.5, at 28°C) [Crotalus atrox]; 9.62 s-1 for L-propargylglycine (in 20 mM Na-phosphate, pH 7.5, at 28°C) [Crotalus adamanteus]
Source tissue: venom [Crotalus adamanteus, Crotalus atrox]
Names used: L-amino acid oxidase [Crotalus adamanteus, Crotalus atrox]; LAAO [Crotalus adamanteus, Crotalus atrox]

Isobe, K.; Sugawara, A.; Domon, H.; Fukuta, Y.; Asano, Y. Purification and characterization of an L-amino acid oxidase from Pseudomonas sp. AIU 813 (2012), J. Biosci. Bioeng., 114, 257-261.
Organisms: Pseudomonas sp.
Natural substrates and products: L-amino acid + H2O + O2 -> 2-oxocarboxylate + NH3 + H2O2
Substrates and products: L-arginine + H2O + O2 -> 5-carbamidamido-2-oxopentanoate + NH3 + H2O2 (6% activity compared to L-lysine); L-lysine + H2O + O2 -> 6-amino-2-oxohexanoate + NH3 + H2O2 (100% activity); L-ornithine + H2O + O2 -> ? (31% activity compared to L-lysine); the enzyme does not oxidize other L-amino acids and D-amino acids besides L-lysine, L-ornithine and L-arginine
Cofactors: FAD
Activators (+): alpha,alpha'-dipyridyl (119% activity at 1 mM (pH 7.0)); KCN (enhances the lysine oxidase activity (177% activity at 1 mM (pH 5.5))); N-ethylmaleimide (remarkably enhances the lysine oxidase activity (500% activity at 1 mM (pH 7.0))); p-chloromercuribenzoic acid (remarkably enhances the lysine oxidase activity); Sodium azide (116% activity at 1 mM (pH 7.0))
Inhibitors (-): 8-hydroxyquinoline (76% residual activity at 1 mM (pH 5.5)); Co2+ (67% residual activity at 1 mM (pH 5.5)); EDTA (80% residual activity at 1 mM (pH 5.5)); Fe2+ (62% residual activity at 1 mM (pH 5.5)); Hg2+ (complete inhibition at 1 mM (pH 7.0)); hydrazine (46% residual activity at 1 mM (pH 5.5)); hydroxylamine (63% residual activity at 1 mM (pH 5.5)); iodoacetic acid (0.5% residual activity at 1 mM (pH 7.0)); KCN (70% residual activity at 1 mM (pH 7.0)); Mg2+ (78% residual activity at 1 mM (pH 5.5)); Mn2+ (63% residual activity at 1 mM (pH 5.5)); Ni2+ (55% residual activity at 1 mM (pH 5.5)); o-phenanthroline (15% residual activity at 1 mM (pH 5.5)); phenylhydrazine (complete inhibition at 1 mM (pH 5.5)); Semicarbazide (32% residual activity at 1 mM (pH 5.5)); Zn2+ (24% residual activity at 1 mM (pH 5.5))
Specific activity: 0.003 µmol/min/mg (cell-free extract, using L-lysine as substrate, at pH 7.0 and 65°C); 1.16 µmol/min/mg (after 389fold purification, using L-lysine as substrate, at pH 7.0 and 65°C)
Expression: up-regulated (the enzyme is remarkably induced by incubation with L-lysine as a nitrogen source)
Subunits: homodimer (2 * 54500, SDS-PAGE)
Molecular weight: 54500 Da (2 * 54500, SDS-PAGE); 110000 Da (gel filtration)
pH optimum: 7 (pH optimum for oxidation of L-lysine); 9 (pH optimum for oxidation of L-ornithine and L-arginine)
Temperature optimum: 50 °C (temperature optimum for for oxidation of L-ornithine); 50-60 °C (temperature optimum for for oxidation of L-arginine); 65 °C (temperature optimum for oxidation of L-lysine)
pI: 4.6 (isoelectric focusing)
Purification: DEAE-Toyopearl column chromatography, phenyl Toyopearl column chromatography, and L-lysine-Toyopearl resin column chromatography
Names used: L-amino acid oxidase; LAAO

Bregge-Silva, C.; Nonato, M.C.; de Albuquerque, S.; Ho, P.L.; Junqueira de Azevedo, I.L.; Vasconcelos Diniz, M.R.; Lomonte, B.; Rucavado, A.; Diaz, C.; Gutierrez, J.M.; Arantes, E.C. Isolation and biochemical, functional and structural characterization of a novel L-amino acid oxidase from Lachesis muta snake venom (2012), Toxicon, 60, 1263-1276.
Organisms: Lachesis muta
Substrates and products: L-arginine + H2O + O2 -> 2-oxo-5-guanidinovaleric acid + NH3 + H2O2 (about 10% activity compared to L-methionine); L-glutamine + H2O + O2 -> 2-oxoglutaramate + NH3 + H2O2 (about 5% activity compared to L-methionine); L-isoleucine + H2O + O2 -> 3-methyl-2-oxopentanoate + NH3 + H2O2 (about 35% activity compared to L-methionine); L-leucine + H2O + O2 -> 4-methyl-2-oxo-pentanoic acid + NH3 + H2O2 (about 99% activity compared to L-methionine); L-methionine + H2O + O2 -> 4-methylsulfanyl-2-oxobutanoate + NH3 + H2O2 (100% activity); L-phenylalanine + H2O + O2 -> phenylpyruvate + NH3 + H2O2 (about 55% activity compared to L-methionine); L-tryptophan + H2O + O2 -> indole-3-pyruvate + NH3 + H2O2 (about 55% activity compared to L-methionine); L-tyrosine + H2O + O2 -> 4-hydroxyphenylpyruvate + NH3 + H2O2 (about 40% activity compared to L-methionine); L-valine + H2O + O2 -> 2-oxoisovalerate + NH3 + H2O2 (less than 10% activity compared to L-methionine); no activity with L-lysine, L-cysteine, L-serine, L-threonine, and L-cystine
Cofactors: FAD
KM: 0.97 mM for L-leucine (at pH 8.0, temperature not specified in the publication)
Function: physiological function (the enzyme induces cytotoxicity on AGS cell line (gastric adenocarcinoma) and on MCF-7 cell line (breast adenocarcinoma). It presents antiparasitic activity on Leishmania brasiliensis, but Trypanosoma cruzi is resistant to this enzyme)
Source tissue: venom
Subunits: homodimer (2 * 60000, SDS-PAGE); homodimer (2 * 56538, calculated from sequence of cDNA); homodimer (2 * 60852, mass spectrometry)
Molecular weight: 56538 Da (2 * 56538, calculated from sequence of cDNA); 60000 Da (2 * 60000, SDS-PAGE); 60852 Da (2 * 60852, mass spectrometry); 120000 Da (gel filtration)
pH optimum: 8
pH range: 7-9 (about 55% activity at pH 7.0, about 85% activity at pH 9.0)
pI: 6.3 (isoelectric focusing)
Cloning: expressed in Escherichia coli DH5alpha cells
Purification: Mono Q column chromatography and Sephacryl S-100 gel filtration or phenyl Sepharose column chromatography, Affi-gel column chromatography, and Sephacryl S-200 gel filtration
Names used: L-amino acid oxidase; LAAO

Vargas, L.J.; Quintana, J.C.; Pereanez, J.A.; Nunez, V.; Sanz, L.; Calvete, J. Cloning and characterization of an antibacterial L-amino acid oxidase from Crotalus durissus cumanensis venom (2013), Toxicon, 64, 1-11.
Organisms: Crotalus durissus cumanensis
Natural substrates and products: L-leucine + H2O + O2 -> 4-methyl-2-oxopentanoic acid + NH3 + H2O2
Substrates and products: L-leucine + H2O + O2 -> 4-methyl-2-oxopentanoic acid + NH3 + H2O2
Cofactors: FAD
Function: physiological function the enzyme inhibits in a dose-dependent manner the growth of Staphylococcus aureus and Acinetobacter baumannii, however, against Escherichia coli the enzyme does not show inhibitory capacity and does not exhibit cytotoxic activity on the mouse myoblast cell line C2C12 and on peripheral blood mononuclear cell
Source tissue: venom
Subunits: monomer 1 * 55000, SDS-PAGE; monomer 1 * 56827, calculated from amino acid sequence
Molecular weight: 55000 1 * 55000, SDS-PAGE; 56827 1 * 56827, calculated from amino acid sequence
pI: calculated from amino acid sequence 8
Purification: DEAE column chromatography and Sephacryl-S200 gel filtration
Names used: L-amino acid oxidase; LAAO
KM (mM): 0.00923 L-leucine in 50 mM Tris-HCl buffer pH 8.0, at 37°C
kcat (1/s): 1.8 L-leucine in 50 mM Tris-HCl buffer pH 8.0, at 37°C
kcat/KM (1/mM/s): 195 L-leucine in 50 mM Tris-HCl buffer pH 8.0, at 37°C

Hou, Y.; Hossain, G.; Li, J.; Shin, H.D.; Du, G.; Liu, L. Combination of phenylpyruvic acid (PPA) pathway engineering and molecular engineering of L-amino acid deaminase improves PPA production with an Escherichia coli whole-cell biocatalyst (2016), Appl. Microbiol. Biotechnol., 100, 2183-2191.
Organisms: Proteus mirabilis, Proteus mirabilis KCTC 2566
Substrates and products: L-phenylalanine + H2O + O2 -> phenylpyruvate + NH3 + H2O2 [Proteus mirabilis, Proteus mirabilis KCTC 2566]
KM: 22 mM for L-phenylalanine (mutant D165K/F263M/L336M, pH 7.0, temperature not specified in the publication) [Proteus mirabilis]; 22.4 mM for L-phenylalanine (mutant F263M/L336M, pH 7.0, temperature not specified in the publication) [Proteus mirabilis]; 22.6 mM for L-phenylalanine (mutant D165K/F263M, pH 7.0, temperature not specified in the publication) [Proteus mirabilis]; 23.8 mM for L-phenylalanine (mutant F263M, pH 7.0, temperature not specified in the publication) [Proteus mirabilis]; 24.1 mM for L-phenylalanine (mutant D165K/S179L/F263V/L336V, pH 7.0, temperature not specified in the publication) [Proteus mirabilis]; 24.3 mM for L-phenylalanine (mutant D165K/L336M, pH 7.0, temperature not specified in the publication) [Proteus mirabilis]; 24.5 mM for L-phenylalanine (mutant L336M, pH 7.0, temperature not specified in the publication) [Proteus mirabilis]; 24.8 mM for L-phenylalanine (mutant D165K, pH 7.0, temperature not specified in the publication) [Proteus mirabilis]; 26.2 mM for L-phenylalanine (wild-type, pH 7.0, temperature not specified in the publication) [Proteus mirabilis]
kcat: 1.4 s-1 for L-phenylalanine (wild-type, pH 7.0, temperature not specified in the publication) [Proteus mirabilis]; 1.67 s-1 for L-phenylalanine (mutant D165K, pH 7.0, temperature not specified in the publication) [Proteus mirabilis]; 1.69 s-1 for L-phenylalanine (mutant L336M, pH 7.0, temperature not specified in the publication) [Proteus mirabilis]; 1.72 s-1 for L-phenylalanine (mutant D165K/L336M, pH 7.0, temperature not specified in the publication) [Proteus mirabilis]; 1.82 s-1 for L-phenylalanine (mutant D165K/S179L/F263V/L336V, pH 7.0, temperature not specified in the publication) [Proteus mirabilis]; 1.87 s-1 for L-phenylalanine (mutant F263M, pH 7.0, temperature not specified in the publication) [Proteus mirabilis]; 2.16 s-1 for L-phenylalanine (mutant D165K/F263M, pH 7.0, temperature not specified in the publication) [Proteus mirabilis]; 2.21 s-1 for L-phenylalanine (mutant F263M/L336M, pH 7.0, temperature not specified in the publication) [Proteus mirabilis]; 2.25 s-1 for L-phenylalanine (mutant D165K/F263M/L336M, pH 7.0, temperature not specified in the publication) [Proteus mirabilis]
kcat/KM: 0.053 mM-1 s-1 for L-phenylalanine (wild-type, pH 7.0, temperature not specified in the publication) [Proteus mirabilis]; 0.067 mM-1 s-1 for L-phenylalanine (mutant D165K, pH 7.0, temperature not specified in the publication) [Proteus mirabilis]; 0.069 mM-1 s-1 for L-phenylalanine (mutant L336M, pH 7.0, temperature not specified in the publication) [Proteus mirabilis]; 0.071 mM-1 s-1 for L-phenylalanine (mutant D165K/L336M, pH 7.0, temperature not specified in the publication) [Proteus mirabilis]; 0.076 mM-1 s-1 for L-phenylalanine (mutant D165K/S179L/F263V/L336V, pH 7.0, temperature not specified in the publication) [Proteus mirabilis]; 0.079 mM-1 s-1 for L-phenylalanine (mutant F263M, pH 7.0, temperature not specified in the publication) [Proteus mirabilis]; 0.096 mM-1 s-1 for L-phenylalanine (mutant D165K/F263M, pH 7.0, temperature not specified in the publication) [Proteus mirabilis]; 0.099 mM-1 s-1 for L-phenylalanine (mutant F263M/L336M, pH 7.0, temperature not specified in the publication) [Proteus mirabilis]; 0.102 mM-1 s-1 for L-phenylalanine (mutant D165K/F263M/L336M, pH 7.0, temperature not specified in the publication) [Proteus mirabilis]
Variants: D165K (slight increase in kcat/KM value for phenylpyruvate) [Proteus mirabilis]; D165K/F263M (slight increase in kcat/KM value for phenylpyruvate) [Proteus mirabilis]; D165K/F263M/L336 (2fold increase in kcat/KM value for phenylpyruvate) [Proteus mirabilis]; D165K/L336M (slight increase in kcat/KM value for phenylpyruvate) [Proteus mirabilis]; D165K/S179L/F263V/L336V (slight increase in kcat/KM value for phenylpyruvate) [Proteus mirabilis]; F263M (slight increase in kcat/KM value for phenylpyruvate) [Proteus mirabilis]; F263M/L336M (2fold increase in kcat/KM value for phenylpyruvate) [Proteus mirabilis]; L336M (slight increase in kcat/KM value for phenylpyruvate) [Proteus mirabilis]
Cloning: xcpression in Escherichia coli [Proteus mirabilis]
Application: synthesis (engineering Escherichia coli to produce phenylpyruvate. Knock-out of three aminotransferases increases the phenylpyuvate titer from 3.3 to 3.9 g/l and the substrate conversion ratio to 97.5%. The L-amino acid deaminase triple mutant D165K/F263M/L336M produces 10.0 g phenylpyruvate per l, with a substrate conversion ratio of 100%. An optimal fed-batch biotransformation process gives 21 g phenylpyruvate per l within 8 h) [Proteus mirabilis]

Massad, G.; Zhao, H.; Mobley, H.L. Proteus mirabilis amino acid deaminase: cloning, nucleotide sequence, and characterization of aad (1995), J. Bacteriol., 177, 5878-5883.
Organisms: Proteus mirabilis, Proteus mirabilis HI4320
Protein: aad (Q51890) [Proteus mirabilis, Proteus mirabilis HI4320]
Function: physiological function (a deaminase-deficient mutant is not viable) [Proteus mirabilis]
Expression: down-regulated (expression is negatively affected by growth with glucose or glycerol as the sole carbon source) [Proteus mirabilis]
Subunits: x * 51151, calculated [Proteus mirabilis]
Molecular weight: 57151 Da [Proteus mirabilis]
Cloning: expression in Escherichia coli [Proteus mirabilis]
Names used: AAD [Proteus mirabilis]

Baek, J.; Seo, J.W.; Kwon, O.; Seong, S.I.; Kim, I.H.; Kim, C.H. Expression and characterization of a second L-amino acid deaminase isolated from Proteus mirabilis in Escherichia coli (2011), J. Basic Microbiol., 51, 129-135.
Organisms: Proteus mirabilis, Proteus mirabilis KCTC 2566
Protein: B2ZHY0 [Proteus mirabilis, Proteus mirabilis KCTC 2566]
Substrates and products: L-arginine + H2O + O2 -> 2-oxo-5-guanidinovaleric acid + NH3 + H2O2 (product: 51.2% of the activity with L-histidine) [Proteus mirabilis, Proteus mirabilis KCTC 2566]; L-histidine + H2O + O2 -> 3-(1H-imidazol-4-yl)-2-oxopropanoate + NH3 + H2O2 [Proteus mirabilis, Proteus mirabilis KCTC 2566]; L-phenylalanine + H2O + O2 -> 2-oxo-3-phenylpropanoate + NH3 + H2O2 (product: 46.2% of the activity with L-histidine) [Proteus mirabilis, Proteus mirabilis KCTC 2566]; enzyme deaminates L-glutamate to produce 2-ketoglutarate using NAD(P)+ as a coenzyme, reaction of EC 1.4.13 [Proteus mirabilis, Proteus mirabilis KCTC 2566]
KM: 31.55 mM for L-phenylalanine (37°C, pH not specified in the publication) [Proteus mirabilis]
Localisation: membrane [Proteus mirabilis]
Subunits: x * 52000, SDS-PAGE [Proteus mirabilis]
Molecular weight: 52000 Da (x * 52000, SDS-PAGE) [Proteus mirabilis]
Cloning: expression in Escherichia coli [Proteus mirabilis]
Names used: Pm1 [Proteus mirabilis]

Ju, Y.; Tong, S.; Gao, Y.; Zhao, W.; Liu, Q.; Gu, Q.; Xu, J.; Niu, L.; Teng, M.; Zhou, H. Crystal structure of a membrane-bound L-amino acid deaminase from Proteus vulgaris (2016), J. Struct. Biol., 195, 306-315.
Organisms: Proteus vulgaris
Protein: LAD (Q9LCB2)
Substrates and products: purified enzyme can generate a significant amount of hydrogen peroxide in vitro, it may be able to use dioxygen to directly reoxidize FADH2
Localisation: membrane
Crystal structure: in complex with flavin adenine dinucleotide. The overall fold is similar to D-amino acid oxidases with an additional hydrophobic insertion module on protein surface. The hydrophobic module serves as an extra membrane-binding site. Residues Q99 and R315 may interact with the carboxyl group of substrate amino acids, residues Q278 and L317 may be important for substrate selectivity

Sun, B.; Mu, X.; Qi, L. Development of new chiral ligand exchange capillary electrophoresis system with amino acid ionic liquids ligands and its application in studying the kinetics of L-amino acid oxidase (2014), Anal. Chim. Acta, 821, 97-102 .
Organisms: Crotalus atrox
Substrates and products: L-Asn + H2O + O2 -> 2-oxosuccinamic acid + NH3 + H2O2 (about 9% activity compared to L-Met); L-Ile + H2O + O2 -> 3-methyl-2-oxopentanoic acid + NH3 + H2O2 (about 60% activity compared to L-Met); L-Met + H2O + O2 -> 4-methylsulfanyl-2-oxobutanoate + NH3 + H2O2 (100% activity)
KM: 0.34 mM for L-Met (at pH 8.2 and 37°C)
Source tissue: venom
Names used: LAAO